Reaction: trans-4-hydroxy-L-prolyl-[Skp1 protein] + UDP-N-acetyl-alpha-D-glucosamine = O-(N-acetyl-alpha-D-glucosaminyl)-trans-4-hydroxy-L-prolyl-[Skp1 protein] + UDP
Not balanced or not checked.
Compounds:
- trans-4-hydroxy-L-prolyl-[Skp1 protein] (MNXM1090447; rheaG:12266)
- UDP-N-acetyl-alpha-D-glucosamine (MNXM1104529; chebi:57705), C17H25N3O17P2, charge -2, SMILES CC(=O)N[C@H]1[C@@H](OP(=O)([O-])OP(=O)([O-])OC[C@H]2O[C@@H](N3C=CC(=O)NC3=O)[C@H](O)[C@@H]2O)O[C@H](CO)[C@@H](O)[C@@H]1O
- O-(N-acetyl-alpha-D-glucosaminyl)-trans-4-hydroxy-L-prolyl-[Skp1 protein] (MNXM1090459; rheaG:12332)
- UDP (MNXM1102128; chebi:58223), C9H11N2O12P2, charge -3, SMILES O=C1C=CN([C@@H]2O[C@H](COP(=O)([O-])OP(=O)([O-])[O-])[C@@H](O)[C@H]2O)C(=O)N1

The same reaction in each source database:
- Rhea: trans-4-hydroxy-L-prolyl-[Skp1 protein] + UDP-N-acetyl-alpha-D-glucosamine = O-(N-acetyl-alpha-D-glucosaminyl)-trans-4-hydroxy-L-prolyl-[Skp1 protein] + UDP + H(+)

Names: [Skp1-protein]-hydroxyproline N-acetylglucosaminyltransferase
EC numbers: 2.4.1.229 ([Skp1-protein]-hydroxyproline N-acetylglucosaminyltransferase)
Source identifiers: Rhea 17841
MetaNetX MNXR165909
